Organism: Lachnoclostridium phytofermentans (strain ATCC 700394 / DSM 18823 / ISDg) (Clostridium phytofermentans)

Regulator: Arginine repressor, gene argR (Cphy_2508), UniProt A9KMB5
  Location: Cytoplasm
  Function: Regulates arginine biosynthesis genes.

Sub-pathway: N(2)-acetyl-L-ornithine from L-glutamate
Step 2 of 4: Acetylglutamate kinase, gene argB (Cphy_1950), UniProt A9KHN3, EC 2.7.2.8
  N-acetyl-L-glutamate + ATP = N-acetyl-L-glutamyl 5-phosphate + ADP [RHEA:14629]
  Location: Cytoplasm
  Evidence for the pathway: by sequence model
Step 3 of 4: N-acetyl-gamma-glutamyl-phosphate reductase, gene argC (Cphy_1948), UniProt A9KHN1, EC 1.2.1.38
  N-acetyl-L-glutamate 5-semialdehyde + phosphate + NADP(+) = N-acetyl-L-glutamyl 5-phosphate + NADPH + H(+) [RHEA:21588]
  Location: Cytoplasm
  Evidence for the pathway: by sequence model

Sub-pathway: carbamoyl phosphate from bicarbonate
Step 1 of 1: Carbamoyl phosphate synthase large chain, gene carB (Cphy_0541), UniProt A9KI94, EC 6.3.4.16, 6.3.5.5
  hydrogencarbonate + L-glutamine + 2 ATP + H2O = carbamoyl phosphate + L-glutamate + 2 ADP + phosphate + 2 H(+) [RHEA:18633]
  hydrogencarbonate + NH4(+) + 2 ATP = carbamoyl phosphate + 2 ADP + phosphate + 2 H(+) [RHEA:18029]
  Cofactors: Mg(2+), Mn(2+)
  Function: Large subunit of the glutamine-dependent carbamoyl phosphate synthetase (CPSase). CPSase catalyzes the formation of carbamoyl phosphate from the ammonia moiety of glutamine, carbonate, and phosphate donated by ATP, constituting the first step of 2 biosynthetic pathways, one leading to arginine and/or urea and the other to pyrimidine nucleotides. The large subunit (synthetase) binds the substrates ammonia (free or transferred from glutamine from the small subunit), hydrogencarbonate and ATP and carries out an ATP-coupled ligase reaction, activating hydrogencarbonate by forming carboxy phosphate which reacts with ammonia to form carbamoyl phosphate.
  Evidence for the pathway: by sequence model

Sub-pathway: L-arginine from L-ornithine and carbamoyl phosphate
Step 2 of 3: Argininosuccinate synthase, gene argG (Cphy_1931), UniProt A9KHL4, EC 6.3.4.5
  L-citrulline + L-aspartate + ATP = 2-(N(omega)-L-arginino)succinate + AMP + diphosphate + H(+) [RHEA:10932]
  Location: Cytoplasm
  Evidence for the pathway: by sequence model
Step 3 of 3: Argininosuccinate lyase, gene argH (Cphy_3006), UniProt A9KQ51, EC 4.3.2.1
  2-(N(omega)-L-arginino)succinate = fumarate + L-arginine [RHEA:24020]
  Location: Cytoplasm
  Evidence for the pathway: by sequence model

Pathway: L-arginine biosynthesis (amino-acid biosynthesis) in Lachnoclostridium phytofermentans (strain ATCC 700394 / DSM 18823 / ISDg) (Clostridium phytofermentans).
